EC 3.4.21.53: Endopeptidase La (BRENDA) (part 8 of 15)
Reaction: hydrolysis of proteins in presence of ATP

Function (continued):
- malfunction (a Lon trapping variant, which is able to translocate substrates but unable to degrade them, is established and used for substrate determinations by mass spectrometry); Escherichia coli [Arends 2018]
- malfunction (altered expression levels of the enzyme are linked to some severe diseases such as epilepsy, myopathy, or lateral sclerosis); Homo sapiens [Kereiche 2014]
- malfunction (altered expression levels of the human mitochondrial Lon protease (hLon) are linked to serious diseases including myopathies, paraplegia, and cancer. The enzymatic activities and the 3D structure of a hLon mutant lacking the first 156 amino acids are severely disturbed); Homo sapiens [Kereiche 2016]
- malfunction (deletion of Lon's ATPase domain abrogates interactions with DNA. Substitution of positively charged amino acids in this domain in full-length Lon with residues conferring a net negative charge disrupts binding of Lon to DNA. These changes also affect the degradation of nucleic acid binding protein substrates of Lon, intracellular localization of Lon, and cell morphology. The DNA-binding defect of Lon protease affects plasmid replication initiator protein TrfA proteolysis. And the Lon mutants are defective in proper cellular localization, most probably due to their impaired ability to form a nucleoprotein complex. The phenotype of the DNA binding-defective Lon mutants is similar to that observed for Lon-deficient strains); Escherichia coli [Karlowicz 2017]
- malfunction (downregulation leads to increased starvation-induced autophagy, and accumulation of PTEN-induced putative kinase-1 (PINK1), an essential regulator of mitophagy. Enzyme Lon is involved in genetic diseases and Lon protease plays a crucial role in the process of cell adaptation to a hypoxic environment, overview. Hypoxia leads to Lon upregulation in several cell types in humans, including monocytic acute myelogeneous leukaemia (THP-1), cardiomyocytes, embryonic kidney (293T) cells, rhabdomyosarcoma cells, renal cell carcinoma (RCC4) stably expressing Von Hippel-Lindau protein (VHL)); Homo sapiens [Pinti 2016]
- malfunction (enzyme knockout is embryonically lethal in mice. Lon+/- mouse model, in which the expression of Lon is halved, is characterized by a lower tendency to develop cancer and a higher resistance to carcinogenic compounds than wild type counterparts. Accordingly, growth of Lon-silenced cancer cells in xenograft model is significantly reduced if compared to control cells, while cells overexpressing Lon grow more rapidly. In vivo, Lon overexpression favours glycolysis, facilitates proliferation, and capability to migrate and form metastasis of melanoma cells in nude mice); Mus musculus [Pinti 2016]
- malfunction (homozygous deletion of Lonp1 causes early embryonic lethality, whereas its haploinsufficiency protects against colorectal and skin tumors. LONP1 knockdown inhibits cellular proliferation and tumor and metastasis formation, phenotypes, overview. LONP1 is necessary for proliferation and metastasis of melanoma cells); Mus musculus [Quiros 2014]
- malfunction (in a lon mutant, the steady-state levels and the stability of the GacA protein are significantly elevated at the end of exponential growth, the expression of the sRNAs RsmY and RsmZ and that of dependent physiological functions such as antibiotic production are significantly enhanced. In starved cells, the loss of Lon function prolonged the half-life of the GacA protein. The lon mutant has a higher biocontrol activity per viable cell, but this positive effect appears to be compromised by a reduced fitness of the mutant in the rhizosphere on cucumber. Biocontrol of Pythium ultimum on cucumber roots requires fewer lon mutant cells than wild-type cells. In starved cells, the loss of Lon function prolonges the half-life of the GacA protein. The lon mutant exhibits increased aprA expression and antibiotic activity); Pseudomonas protegens [Takeuchi 2014]
- malfunction (lon mutants are supersusceptible to ciprofloxacin, and exhibit a defect in cell division and in virulence-related properties, such as swarming, twitching and biofilm formation, despite the fact that the Lon protease is not a traditional regulator. The lon mutant has a defect in cytotoxicity towards epithelial cells, is less virulent in an amoeba model as well as a mouse acute lung infection model, and is impacted on in vivo survival in a rat model of chronic infection. The lon mutation leads to a downregulation of Type III secretion genes. The Lon protease also influenced motility and biofilm formation in a mucin-rich environment, defective virulence in vivo. Phenotype detailed overview); Pseudomonas aeruginosa [Breidenstein 2012]
- malfunction (mutation of the lon gene leads to the overproduction of amylovoran, increased T3SS gene expression and the nonmotile phenotype. Erwinia amylovora depends on the type III secretion system (T3SS) and the exopolysaccharide (EPS) amylovoran to cause disease, and deletion of the lon gene in the csrA mutant only rescues amylovoran production, but not T3SS. RcsA/RcsB accumulation suppresses motility and flhD transcription in the lon mutant. Expression of the csrB sRNA is suppressed by RcsA/RcsB accumulation in the lon mutant); Erwinia amylovora [Lee 2018]
- malfunction (overexpression of the enzyme increases tumorigenesis, high levels of LONP1 are a poor prognosis marker in human colorectal cancer and melanoma, phenotypes, overview); Homo sapiens [Quiros 2014]
- malfunction (removal of the HI(CC) domain results in a dexadcrease in the activity of the peptidase center of the Ec-Lon protease and a loss of the regulatory effect of the ATPase center on the peptidase one, which is defined by the nature of the bound nucleotide in the intact enxadzyme. Deletion of the HI(CC) domain leads to a complete loss of the proteolytic activity towards beta-casein by the deletion form); Escherichia coli [Kudzhaev 2017]
- malfunction (suboptimal LonB expression affects the content of membrane carotenoids and other lipids. Haloferax volcanii mutant cells deficient in Lon content are more sensitive to puromycin compared to wild-type cells. Deregulation of the cellular concentration of bacterioruberins and other lipids affects membrane stability contributing to the lethal phenotype of the lon knockout mutant); Haloferax volcanii [Gimenez 2015]
- malfunction (substitution of alanine for Lon serine 654 results in repression of T3SS gene expression in the Citrus host through robust degradation of HrpG and reduced bacterial virulence); Xanthomonas citri pv. citri [Zhou 2018]
- malfunction (the Lon mutant variant V217A/Q220A (LonVQ) forms a dodecamer with increased stability compared to wild-type. Cells expressing only LonVQ are healthier than Lon-deficient strains during normal growth and perform similarly to wild-type Lon in a panel of in vivo bioassays except for degradation of small heat shock proteins. At 37°C, the enzyme-ddeficient DELTAlon strain grows significantly slower than the wild-type strain and never establishes a true exponential phase, but loss of Lon activity is not deleterious to viability); Escherichia coli [Brown 2018]
- malfunction (the stem nodules in the host legume Sesbania rostrata formed by the lon mutant show little or no nitrogen fixation activity. The reb genes are highly expressed in the lon mutant, high expression of reb genes in part causes aberrance in the Azorhizobium caulinodans-Sesbania rostrata symbiosis); Azorhizobium caulinodans [Nakajima 2012]
- malfunction (the wild-type strain shows continuous linear growth for 60 days, whereas growth is impeded at 30 and 50 days for mitochondrial and peroxisomal isozyme-deficient mutants DELTAPLon and DELTAMLon mutants, respectively, suggesting that PLon is more important for longevity than MLon. Conidia production dramatically increases with the PLon deletion strain but not with the MLon deletion strain. Mutant DELTAPLon strains are more sensitive to multiple stressors than DELTAMLon); Thermomyces lanuginosus [Cui 2017]
- malfunction the deletion form DELTArLon is incapable of hydrolyzing beta-casein in the time interval in which the proteolytic activity of full-length rLon protease is tested; Escherichia coli [Kudzhaev 2018]
- metabolism (ATP-dependent Lon protease of Escherichia coli (Ec-Lon) is a key enzyme of the quality control system of the cell proteome); Escherichia coli [Spiridonova 2015]
- metabolism (a connection between Lon and the GacS/GacACsr regulatory system might exist); Erwinia amylovora [Lee 2018]
- metabolism (functions of Lon protease in human mitochondria, overview. Lon expression highly correlates with expression of heat shock 60 kDa protein-1 (HSPD1), heat shock 10 kDa protein-1 (HSPE1), heat shock 70 kDa protein-9 (HSPA9), and caseinolytic mitochondrial matrix peptidase proteolytic subunit (CLPP), which are all involved in the mitochondrial unfolded protein response (UPRmt)); Homo sapiens [Pinti 2016]
- metabolism (mitochondrial calpain 10 is selectively degraded by Lon protease under basal conditions and is enhanced under and oxidizing conditions, while cytosolic calpain 10 is degraded by the proteasome); Oryctolagus cuniculus [Smith 2012]
- metabolism (plant mitochondrial protein carbonylation, an irreversible oxidative protein modification that inactivates the protein function, and role of the ATP-dependent proteases in defending mitochondria against accumulation of carbonylated proteins, overview. In plants, carbonylated proteins are found in virtually all cellular compartments - cytosol, chloroplasts, peroxisomes, nucleus, and mitochondria - and in the entire plant life cycle with especially high levels at certain stages of growth and development. Carbonylated breakdown products of mitochondrial proteins might act as secondary messengers in retrograde signaling from plant mitochondria to the nucleus. mitochondria depend on a series of pathways that continuously monitor and remove oxidatively damaged proteins); Arabidopsis thaliana [Smakowska 2014]
- metabolism (the enzyme has a global impact on the physiology of the euryarchaeon Haloferax volcanii, affecting key cellular processes as well as organism-specific so far unknown functions which may be required for survival/adaptation under extreme conditions); Haloferax volcanii [Cerletti 2015]
- physiological function (AAA+ proteases employ a hexameric ring that harnesses the energy of ATP binding and hydrolysis to unfold native substrates and translocate the unfolded polypeptide into an interior compartment for degradation. Ability of theLon protease to unfold and degrade model protein substrates beginning at N-terminal, C-terminal, or internal degrons, unfolding with robust and processive unfolding/degradation of some substrates with very stable protein domains, including mDHFR and titin, overview); Escherichia coli [Gur 2012]
- physiological function (ATP-dependent proteases, e.g. represented by Lon, are stress proteins that are induced in bacterial cells in response to unfavourable conditions. The enzyme negatively affects GacA protein stability and expression of the Gac/Rsm signal transduction pathway in Pseudomonas protegens, it is an important negative regulator of the Gac/Rsm signal transduction pathway in the organism. The Gac/Rsm signal transduction pathway controls secondary metabolism and suppression of fungal root pathogens via the expression of regulatory small RNAs, overview); Pseudomonas protegens [Takeuchi 2014]
- physiological function (Lon is a highly conserved cytosolic protease belonging to the AAA+ superfamily of ATPase, and acts as a major player in general protein quality control by degrading damaged or misfolded proteins. The proteolytic activity of Lon also contributes to the post-translational regulation of functional proteins. molecular mechanisms underlying Lon-mediated virulence regulation in Erwinia amylovora, an enterobacterial pathogen of apple. Gene lon expression is under the control of CsrA, possibly at both the transcriptional and post-transcriptional levels. CsrA might positively control both T3SS and amylovoran production partly by suppressing Lon. Lon negatively regulates amylovoran by targeting RcsA, but not RcsB. Lon-dependent degradation of RcsA regulates the expression of hrpS in Erwinia amylovora. Lon is essential for motility in Erwinia amylovora); Erwinia amylovora [Lee 2018]
- physiological function (Lon is an ATPase associated with cellular activities protease that controls cell division in response to stress and also degrades misfolded and damaged proteins); Escherichia coli [Vieux 2013]
- physiological function (Lon is an essential, multitasking AAA+ protease regulating many cellular processes in species across all kingdoms of life. It plays crucial role in the maintenance of mitochondrial homeostasis. Structure-based regulation of Lon enzyme function, overview); Homo sapiens [Kereiche 2016]
- physiological function (Lon possesses an intrinsic ATPase activity that is stimulated by protein and certain peptide substrates. The ATPase reaction catalyzed by Lon in the presence and absence of peptide substrate that stimulates the enzyme's ATPase activity is irreversible); Escherichia coli [Thomas 2010]
- physiological function (Lon protease (Lonp1) is a nuclear encoded, mitochondrial ATP-dependent serine peptidase, which mediates the selective degradation of mutant and abnormal proteins in the organelle, and helps in the maintenance of mitochondrial homeostasis. Chaperone-like functions of Lon are involved in the assembly of mitochondrial membrane complexes in yeast and in humans, and, at least in yeast, these functions are maintained after inactivation of proteolytic site and are prevented when ATP-binding site is mutated. Together with its proteolytic and chaperone activities, Lon ability to bind DNA is conserved from bacteria to mammalian mitochondria. Lon ability to bind to DNA needs conformational changes in Lon itself, and such changes are inhibited by ATP, and are stimulated by a protein substrate); Saccharomyces cerevisiae [Pinti 2016]
- physiological function (Lon protease (Lonp1) is a nuclear encoded, mitochondrial ATP-dependent serine peptidase, which mediates the selective degradation of mutant and abnormal proteins in the organelle, and helps in the maintenance of mitochondrial homeostasis. In humans, Lon is responsible for the degradation of: 1. stably folded proteins, including 5-aminolevulinic acid synthase, steroidogenic acute regulatory protein and mitochondrial transcription factor A (TFAM) and cytochrome c oxidase 4 isoform 1 (COX4-1), 2. misfolded and unfolded proteins, including glutaminase C, and 3. oxidatively-modified proteins, including mitochondrial aconitase and cystathionine beta-synthase. Lon proteolytic activity plays a role at different stages in the mitochondrial stress response. Chaperone-like functions of Lon are involved in the assembly of mitochondrial membrane complexes in yeast and in humans, and, at least in yeast, these functions are maintained after inactivation of proteolytic site and are prevented when ATP-binding site is mutated. Together with its proteolytic and chaperone activities, Lon ability to bind DNA is conserved from bacteria to mammalian mitochondria. Unlike bacterial Lon, human Lon binds specific ssDNA. Lon ability to bind to DNA needs conformational changes in Lon itself, and such changes are inhibited by ATP, and are stimulated by a protein substrate. By selectively degrading TFAM and controlling TFAM/mtDNA ratio, Lon is responsible for mitochondrial transcription maintenance. Role of Lon protease in carcinogenesis, overview); Homo sapiens [Pinti 2016]
- physiological function (Lon protease (Lonp1) is a nuclear encoded, mitochondrial ATP-dependent serine peptidase, which mediates the selective degradation of mutant and abnormal proteins in the organelle, and helps in the maintenance of mitochondrial homeostasis. Together with its proteolytic and chaperone activities, Lon ability to bind DNA is conserved from bacteria to mammalian mitochondria. Lon ability to bind to DNA needs conformational changes in Lon itself, and such changes are inhibited by ATP, and are stimulated by a protein substrate); Mus musculus [Pinti 2016]
- physiological function (Lon protease is required to suppress the expression of the reb genes. Lon protease is also involved in the regulation of exopolysaccharide production and autoagglutination of bacterial cells); Azorhizobium caulinodans [Nakajima 2012]
- physiological function (Lon-1 may be important in host adaptation from the arthropod to a warm-blooded host. Recombinant Lon-1 shows properties of an ATP-dependent chaperone protease in vitro but does not complement an Escherichia coli Lon mutant); Borreliella burgdorferi [Coleman 2009]
- physiological function (Lon-2 is engaged in cellular homeostasis); Borreliella burgdorferi [Coleman 2009]
- physiological function (Lon-DNA interactions are essential for Lon activity in cell division control. The ability of Lon to bind DNA is determined by its ATPase domain. This binding is required for processing protein substrates in nucleoprotein complexes, and Lon may help regulate DNA replication in response to growth conditions); Escherichia coli [Karlowicz 2017]
- physiological function (LonA from Escherichia coli plays a key role in the quality control system of the cell proteome. It destroys abnormal and defective polypeptides, as well as a number of regulatory proteins, according to a processive degradation mechanism); Escherichia coli [Kudzhaev 2015]
- physiological function (Pim1-mediated proteolysis is required for elimination of oxidatively damaged proteins in mitochondria. Pim1 plays a prevalent role in mitochondrial protein quality control); Saccharomyces cerevisiae [Bayot 2010]
- physiological function (a lon2 disruption mutant is mildly resistant to the inhibitory effects of indole-3-butyric acid on root elongation, resistant to the stimulatory effects of indole-3-butyric acid on lateral root production and display succinate dependence during seedling growth. lon2 mutants display defects in removing the type 2 peroxisome targeting signal PTS2 from peroxisomal malate dehydrogenase and reduced accumulation of 3-ketoacyl-CoA thiolase, another PTS2-containing protein, both defects are not apparent upon germination but appear in 5 to 8 days old seedlings. In lon2 cotyledon cells, matrix proteins are localized to peroxisomes in 4 days old seedlings but mislocalized to the cytosol in 8 days old seedlings. A PTS2-green fluorescent protein reporter sorts to peroxisomes in lon2 root tip cells but is largely cytosolic in more mature root cells. LON2 is needed for sustained matrix protein import into peroxisomes); Arabidopsis thaliana [Lingard 2009]
- physiological function (a phosphorylation switch on Lon protease regulates bacterial type III secretion system in the host. Host-induced phosphorylation of the ATP-dependent protease Lon stabilizes HrpG, the master regulator of T3SS, conferring bacterial virulence. In rich medium, Lon represses the type III secretion system (T3SS) by degradation of HrpG via recognition of its N-terminus. Phosphorylation at Ser654 deactivates Lon proteolytic activity and attenuates HrpG proteolysis. Lon protease negatively regulates bacterial virulence by repressing hrc/hrp gene transcription. Phosphorylation of Lon is required for bacterial virulence and HR induction); Xanthomonas citri pv. citri [Zhou 2018]
- physiological function (a quantitative Super-SILAC (stable isotope labeling with amino acids in cell culture) mass spectrometry approach and analysis of proteomes of a lon mutant and a strain producing the protease are employed to determine substrate specificity and Lon-dependent physiological functions, Lon affected proteins, overview. Fundamental functions of Lon in sulfur assimilation, nucleotide biosynthesis, amino acid and central energy metabolism, besides the superoxide stress response function. Lon protease affects the MetR regulon and function of proteins MetE and MetR); Escherichia coli [Arends 2018]
- physiological function (absence of Lon protease blocks paradoxical survival occurring at very high nalidixic acid concentrations. The absence of Lon also blocks a parallel increase in cell lysate viscosity likely to reflect DNA size); Escherichia coli [Malik 2009]
- physiological function (deletion of genes cpxR and lon results in mutants highly similar to wild-type. In comparison with the wild-type, 1.5- to 3.3fold increases of fimbrial products such as Agf, Fim, and Pef fimbria are observed in the single and double mutants. lon single and cpxR and lon double mutants morphologically appear elongated in shape and produce 2.0- and 3.2fold increases, respectively, of capsular polysaccharide, which is a major antigenic component. Approximately 104fold attenuation assessed by analysis of LD50 of BALB/c mouse is observed by deleting the lon/cpxR genes); Salmonella enterica [Kim 2009]
- physiological function (in eukaryotes, Lon 1 is localized in the mitochondria and helps maintain proper cellular function. In humans, Lon is critical for maintaining the structure and integrity of mitochondria and has been found to selectively degrade accumulating proteins damaged by oxidative stress over their native counterparts); Homo sapiens [Fishovitz 2017]
- physiological function (lon disruption mutants show increased UV sensitivity, and produce higher levels of tabtoxin than the wild-type. Strains with lon disruption elicit the host defense system more rapidly and strongly than the wild-type strain, suggesting that the Lon protease is essential for systemic pathogenesis); Pseudomonas amygdali pv. tabaci [Yang 2011]
- physiological function (membrane-bound ATP-dependent Lon protease is essential for cell viability and quality control of proteins, it affects membrane carotenoid content in Haloferax volanii. Enzyme LonB controls carotenoid biosynthesis in Haloferax volcanii probably by degrading enzyme/s involved in this pathway. LonB is implicated in bacterioruberin biosynthesis and protein quality control); Haloferax volcanii [Gimenez 2015]
- physiological function (mitochondrial LON protease-dependent degradation of cytochrome c oxidase (CcO) subunits under hypoxia and myocardial ischemia. Lon is involved in the preferential turnover of phosphorylated CcO subunits under hypoxic/ischemic stress. Role of Lon in the degradation of phosphorylated subunits of CcO complex and importance of phosphorylation sites S40 of Vb and T52 of IVi1 subunits in Lon mediated degradation); Mus musculus, Oryctolagus cuniculus [Sepuri 2017]
- physiological function (mitochondrial proteins aggregate to a substantial extent if they are challenged by either heat stress or reactive oxygen. As an important aspect of quality control, the proteolytic activity of Pim1 prevents the accumulation of these aggregation-prone polypeptides, resulting in prevention of proteotoxic effects); Saccharomyces cerevisiae [Bender 2011]
- physiological function (multidomain ATP-dependent Lon protease of Escherichia coli is one of the key enzymes of the quality control system of the cellular proteome. The HI(CC) domain of Ec-Lon protease is required for the formation of a functionally active enzyme structure and for the implementation of protein-protein interactions); Escherichia coli [Kudzhaev 2017]
- physiological function (protease Lon eliminates an immature or misfolded molybdoenzyme probably by targeting its inactive catalytic site, it is involved in the apoTorA degradation process); Escherichia coli [Redelberger 2013]
- physiological function (reduction of Lon to less than 10% of its normal level in Drosophila Schneider cells by RNAi knockdown results in increased abundance of mitochondrial transcription factor A, TFAM, and mitochondrial DNA copy number. In a corollary manner, overexpression of Lon reduces TFAM levels and mt DNA copy number. Induction of mitochondrial DNA depletion in Lon knockdown cells does not result in degradation of TFAM, thereby causing a dramatic increase in the TFAM:mitochondrial DNA ratio. The increased TFAM:mitochondrial DNA ratio in turn causes inhibition of mitochondrial transcription); Drosophila melanogaster [Matsushima 2010]
- physiological function (the ATP-dependent Lon protease is a key component of the quality control system, which ensures the integrity and functionality of cellular proteins); Escherichia coli [Andrianova 2014]
- physiological function (the Lon AAA+ protease (LonA) plays important roles in protein homeostasis and regulation of diverse biological processes. Proposed Mg2+- and nucleotide-dependent assembly pathway of LonA, overview); Meiothermus taiwanensis [Su 2016]
- physiological function (the Lon protease and the SecB and DnaJ/Hsp40 chaperones are involved in the quality control of presecretory proteins in Escherichia coli. Mutations in the lon gene alleviate the cold-sensitive phenotype of a secB mutant. In comparison to the respective single mutants, the double secB lon mutant strongly accumulates aggregates of SecB substrates at physiological temperatures, suggesting that the chaperone and the protease share substrates. The main substrates identified in secB lon aggregates, namely proOmpF and proOmpC, are highly sensitive to specific degradation by Lon. In contrast, both substrates are significantly protected from Lon degradation by SecB. The chaperone DnaJ by itself protects substrates better from Lon degradation than SecB or the complete DnaK/DnaJ/GrpE chaperone machinery); Escherichia coli [Sakr 2010]
- physiological function (the Lon protease is a stress-responsive protein that is induced by multiple stressors, including heat shock, serum starvation, and oxidative stress. Lon induction, by pretreatment with low-level stress, protects against oxidative protein damage, diminished mitochondrial function, and loss of cell proliferation induced by toxic levels of hydrogen peroxide. Blocking Lon induction with Lon siRNA also blocks this induced protection); Homo sapiens [Ngo 2009]
- physiological function (the Lon protease is an ATP-dependent serine protease recognized as a key protease up-regulated under oxidative stress and involved in the removal of oxidized proteins, the mitochondrial inner membrane i-AAA protease is a crucial component of the defense against accumulation of carbonylated proteins. Due to the irreversible and unrepairable nature of protein carbonylation, proteolytic elimination of oxidatively damaged polypeptides is the major process of the mitochondrial protein quality control system under oxidative stress as first line of defense); Arabidopsis thaliana [Smakowska 2014]
- physiological function (the Lon protease is essential for full virulence in Pseudomonas aeruginosa. The Lon protease is not a traditional regulator); Pseudomonas aeruginosa [Breidenstein 2012]
- physiological function (the Lon-insertion domain of LonC is involved both in Skplike chaperone activity and in recognition of unfolded protein substrates, structure of Lon-insertion domain is remarkably similar to the tentacle-like prong of the periplasmic chaperone Skp); Meiothermus taiwanensis [Li 2013]
- physiological function (the alpha-domain from Lon binds to the duplex nucleotide sequence 5'-CTGTTAGCGGGC-3' from pET28a plasmid DNA sequence map and protects it from DNase I digestion. The Brevibacillus thermoruber Lon alpha-domain binds with 5'-CTGTTAGCGGGC-3' double-stranded DNA tighter than Lon alpha-domains from Escherichia coli and Bacillus subtilis, whereas the Brevibacillus thermoruber Lon alpha-domain has dramatically lower affinity for double-stranded DNA with 0 and 50% identity to the 5'-CTGTTAGCGGGC-3' binding sequence); Bacillus subtilis, Escherichia coli, Brevibacillus thermoruber [Lin 2009]

References:
[Malik 2009] Malik, M.; Capecci, J.; Drlica, K. Lon protease is essential for paradoxical survival of Escherichia coli exposed to high concentrations of quinolone (2009), Antimicrob. Agents Chemother., 53, 3103-3105.
[Lin 2009] Lin, Y.C.; Lee, H.C.; Wang, I.; Hsu, C.H.; Liao, J.H.; Lee, A.Y.; Chen, C.; Wu, S.H. DNA-binding specificity of the Lon protease alpha-domain from Brevibacillus thermoruber WR-249 (2009), Biochem. Biophys. Res. Commun., 388, 62-66.
[Thomas 2010] Thomas, J.; Fishovitz, J.; Lee, I. Utilization of positional isotope exchange experiments to evaluate reversibility of ATP hydrolysis catalyzed by Escherichia coli Lon protease (2010), Biochem. Cell Biol., 88, 119-128.
[Ngo 2009] Ngo, J.K.; Davies, K.J. Mitochondrial Lon protease is a human stress protein (2009), Free Radic. Biol. Med., 46, 1042-1048.
[Bayot 2010] Bayot, A.; Gareil, M.; Rogowska-Wrzesinska, A.; Roepstorff, P.; Friguet, B.; Bulteau, A.L. Identification of novel oxidized protein substrates and physiological partners of the mitochondrial ATP-dependent Lon-like protease Pim1 (2010), J. Biol. Chem., 285, 11445-11457.
[Sakr 2010] Sakr, S.; Cirinesi, A.M.; Ullers, R.S.; Schwager, F.; Georgopoulos, C.; Genevaux, P. Lon protease quality control of presecretory proteins in Escherichia coli and its dependence on the SecB and DnaJ (Hsp40) chaperones (2010), J. Biol. Chem., 285, 23506-23514.
[Kim 2009] Kim, S.W.; Moon, K.H.; Baik, H.S.; Kang, H.Y.; Kim, S.K.; Bahk, J.D.; Hur, J.; Lee, J.H. Changes of physiological and biochemical properties of Salmonella enterica serovar Typhimurium by deletion of cpxR and lon genes using allelic exchange method (2009), J. Microbiol. Methods, 79, 314-320.
[Lingard 2009] Lingard, M.J.; Bartel, B. Arabidopsis LON2 is necessary for peroxisomal function and sustained matrix protein import (2009), Plant Physiol., 151, 1354-1365.
[Coleman 2009] Coleman, J.L.; Katona, L.I.; Kuhlow, C.; Toledo, A.; Okan, N.A.; Tokarz, R.; Benach, J.L. Evidence that two ATP-dependent (Lon) proteases in Borrelia burgdorferi serve different functions (2009), PLoS Pathog., 5, e1000676.
[Bender 2011] Bender, T.; Lewrenz, I.; Franken, S.; Baitzel, C.; Voos, W. Mitochondrial enzymes are protected from stress-induced aggregation by mitochondrial chaperones and the Pim1/LON protease (2011), Mol. Biol. Cell, 22, 541-554.
[Yang 2011] Yang, H.; Lee, J.; Cha, J.; Baik, H. Negative regulation of pathogenesis in Pseudomonas syringae pv. tabaci 11528 by ATP-dependent lon protease (2011), Mol. Cells, 32, 317-323.
[Matsushima 2010] Matsushima, Y.; Goto, Y.; Kaguni, L.S. Mitochondrial Lon protease regulates mitochondrial DNA copy number and transcription by selective degradation of mitochondrial transcription factor A (TFAM) (2010), Proc. Natl. Acad. Sci. USA, 107, 18410-18415.
[Li 2013] Li, J.K.; Liao, J.H.; Li, H.; Kuo, C.I.; Huang, K.F.; Yang, L.W.; Wu, S.H.; Chang, C.I. The N-terminal substrate-recognition domain of a LonC protease exhibits structural and functional similarity to cytosolic chaperones (2013), Acta Crystallogr. Sect. D, 69, 1789-1797.
[Nakajima 2012] Nakajima, A.; Aono, T.; Tsukada, S.; Siarot, L.; Ogawa, T.; Oyaizu, H. Lon protease of Azorhizobium caulinodans ORS571 is required for suppression of reb gene expression (2012), Appl. Environ. Microbiol., 78, 6251-6261.
[Smith 2012] Smith, M.; Schnellmann, R. Mitochondrial calpain 10 is degraded by Lon protease after oxidant injury (2012), Arch. Biochem. Biophys., 517, 144-152.
[Quiros 2014] Quiros, P.M.; Espanol, Y.; Acin-Perez, R.; Rodriguez, F.; Barcena, C.; Watanabe, K.; Calvo, E.; Loureiro, M.; Fernandez-Garcia, M.S.; Fueyo, A.; Vazquez, J.; Enriquez, J.A.; Lopez-Otin, C. ATP-dependent Lon protease controls tumor bioenergetics by reprogramming mitochondrial activity (2014), Cell Rep., 8, 542-556.
[Takeuchi 2014] Takeuchi, K.; Tsuchiya, W.; Noda, N.; Suzuki, R.; Yamazaki, T.; Haas, D. Lon protease negatively affects GacA protein stability and expression of the Gac/Rsm signal transduction pathway in Pseudomonas protegens (2014), Environ. Microbiol., 16, 2538-2549.
[Redelberger 2013] Redelberger, D.; Genest, O.; Arabet, D.; Mejean, V.; Ilbert, M.; Iobbi-Nivol, C. Quality control of a molybdoenzyme by the Lon protease (2013), FEBS Lett., 587, 3935-3942.
[Kereiche 2014] Kereiche, S.; Kovacik, L.; Pevala, V.; Ambro, L.; Bellova, J.; Kutejova, E.; Raska, I. Three-dimensional reconstruction of the S885A mutant of human mitochondrial Lon protease (2014), Folia Biol. (Praha), 60 Suppl 1, 62-65.
[Cerletti 2015] Cerletti, M.; Paggi, R.A.; Guevara, C.R.; Poetsch, A.; De Castro, R.E. Global role of the membrane protease LonB in Archaea: Potential protease targets revealed by quantitative proteome analysis of a lonB mutant in Haloferax volcanii (2015), J. Proteomics, 121, 1-14.
[Smakowska 2014] Smakowska, E.; Czarna, M.; Janska, H. Mitochondrial ATP-dependent proteases in protection against accumulation of carbonylated proteins (2014), Mitochondrion, 19, 245-251.
[Breidenstein 2012] Breidenstein, E.B.; Janot, L.; Strehmel, J.; Fernandez, L.; Taylor, P.K.; Kukavica-Ibrulj, I.; Gellatly, S.L.; Levesque, R.C.; Overhage, J.; Hancock, R.E. The Lon protease is essential for full virulence in Pseudomonas aeruginosa (2012), PLoS ONE, 7, e49123.
[Vieux 2013] Vieux, E.F.; Wohlever, M.L.; Chen, J.Z.; Sauer, R.T.; Baker, T.A. Distinct quaternary structures of the AAA+ Lon protease control substrate degradation (2013), Proc. Natl. Acad. Sci. USA, 110, E2002-E2008.
[Gur 2012] Gur, E.; Vishkautzan, M.; Sauer, R. Protein unfolding and degradation by the AAA+ Lon protease (2012), Protein Sci., 21, 268-278.
[Andrianova 2014] Andrianova, A.; Kudzhaev, A.; Serova, O.; Dergousova, N.; Rotanova, T. Role of alpha-helical domains in functioning of ATP-dependent Lon protease of Escherichia coli (2014), Russ. J. Bioorg. Chem., 40, 620-627.
[Kudzhaev 2017] Kudzhaev, A.; Andrianova, A.; Dubovtseva, E.; Serova, O.; Rotanova, T. Role of the inserted alpha-helical domain in E. coli ATP-dependent lon protease function (2017), Acta Naturae, 9, 75-81 .
[Pinti 2016] Pinti, M.; Gibellini, L.; Nasi, M.; De Biasi, S.; Bortolotti, C.A.; Iannone, A.; Cossarizza, A. Emerging role of Lon protease as a master regulator of mitochondrial functions (2016), Biochim. Biophys. Acta, 1857, 1300-1306 .
[Sepuri 2017] Sepuri, N.B.V.; Angireddy, R.; Srinivasan, S.; Guha, M.; Spear, J.; Lu, B.; Anandatheerthavarada, H.K.; Suzuki, C.K.; Avadhani, N.G. Mitochondrial LON protease-dependent degradation of cytochrome c oxidase subunits under hypoxia and myocardial ischemia (2017), Biochim. Biophys. Acta, 1858, 519-528 .
[Gimenez 2015] Gimenez, M.; Cerletti, M.; De Castro, R. Archaeal membrane-associated proteases Insights on Haloferax volcanii and other haloarchaea (2015), Front. Microbiol., 6, 39 .
[Fishovitz 2017] Fishovitz, J.; Sha, Z.; Chilakala, S.; Cheng, I.; Xu, Y.; Lee, I. Utilization of mechanistic enzymology to evaluate the significance of ADP binding to human Lon protease (2017), Front. Mol. Biosci., 4, 47 .
[Cui 2017] Cui, X.; Wei, Y.; Xie, X.L.; Chen, L.N.; Zhang, S.H. Mitochondrial and peroxisomal Lon proteases play opposing roles in reproduction and growth but co-function in the normal development, stress resistance and longevity of Thermomyces lanuginosus (2017), Fungal Genet. Biol., 103, 42-54 .
[Karlowicz 2017] Karlowicz, A.; Wegrzyn, K.; Gross, M.; Kaczynska, D.; Ropelewska, M.; Siemiatkowska, M.; Bujnicki, J.M.; Konieczny, I. Defining the crucial domain and amino acid residues in bacterial Lon protease for DNA binding and processing of DNA-interacting substrates (2017), J. Biol. Chem., 292, 7507-7518 .
[Zhou 2018] Zhou, X.; Teper, D.; Andrade, M.O.; Zhang, T.; Chen, S.; Song, W.Y.; Wang, N. A phosphorylation switch on Lon protease regulates bacterial type III secretion system in host (2018), mBio, 9, e02146-17 .
[Lee 2018] Lee, J.H.; Ancona, V.; Zhao, Y. Lon protease modulates virulence traits in Erwinia amylovora by direct monitoring of major regulators and indirectly through the Rcs and Gac-Csr regulatory systems (2018), Mol. Plant Pathol., 19, 827-840 .
[Brown 2018] Brown, B.L.; Vieux, E.F.; Kalastavadi, T.; Kim, S.; Chen, J.Z.; Baker, T.A. N domain of the Lon AAA+ protease controls assembly and substrate choice (2018), Protein Sci., 28, 1239-1251 .
[Arends 2018] Arends, J.; Griego, M.; Thomanek, N.; Lindemann, C.; Kutscher, B.; Meyer, H.E.; Narberhaus, F. An integrated proteomic approach uncovers novel substrates and functions of the Lon protease in Escherichia coli (2018), Proteomics, 18, e1800080 .
[Kudzhaev 2015] Kudzhaev, A.; Andrianova, A.; Serova, O.; Arkhipova, V.; Dubovtseva, E.; Rotanova, T. The effect of mutations in the inserted domain of ATP-dependent Lon protease from E. coli on the enzyme function (2015), Russ. J. Bioorg. Chem., 41, 518-524 .
[Spiridonova 2015] Spiridonova, V.; Kudzhaev, A.; Melnichuk, A.; Gainutdinov, A.; Andrianova, A.; Rotanova, T. Interaction of DNA aptamers with the ATP-dependent Lon protease from Escherichia coli (2015), Russ. J. Bioorg. Chem., 41, 626-630 .
[Kudzhaev 2018] Kudzhaev, A.; Dubovtseva, E.; Serova, O.; Andrianova, A.; Rotanova, T. Effect of the deletion of the (173-280) fragment of the inserted alpha-helical domain on the functional properties of ATP-dependent Lon protease from E. coli (2018), Russ. J. Bioorg. Chem., 44, 518-527 .
[Kereiche 2016] Kereiche, S.; Kovacik, L.; Bednar, J.; Pevala, V.; Kunova, N.; Ondrovicova, G.; Bauer, J.; Ambro, L.; Bellova, J.; Kutejova, E.; Raska, I. The N-terminal domain plays a crucial role in the structure of a full-length human mitochondrial Lon protease (2016), Sci. Rep., 6, 33631 .
[Su 2016] Su, S.C.; Lin, C.C.; Tai, H.C.; Chang, M.Y.; Ho, M.R.; Babu, C.S.; Liao, J.H.; Wu, S.H.; Chang, Y.C.; Lim, C.; Chang, C.I. Structural basis for the magnesium-dependent activation and hexamerization of the Lon AAA+ protease (2016), Structure, 24, 676-686 .